MNXR135087: L-Histidinal:NAD+ oxidoreductase

Reaction: 2 NADH + L-histidine = L-histidinal + 2 NAD(+) + H2O
Not balanced or not checked.
Compounds:
- NADH (MNXM10; chebi:57945), C21H27N7O14P2, charge -2, SMILES NC(=O)C1=CN([C@@H]2O[C@H](COP(=O)([O-])OP(=O)([O-])OC[C@H]3O[C@@H](N4C=NC5=C4N=CN=C5N)[C@H](O)[C@@H]3O)[C@@H](O)[C@H]2O)C=CC1
- L-histidine (MNXM1107769; chebi:57595), C6H9N3O2, charge 0, SMILES [NH3+][C@@H](CC1=CNC=N1)C(=O)[O-]
- L-histidinal (MNXM735455; chebi:64802), C6H10N3O, charge 1, SMILES [NH3+][C@H](C=O)CC1=CNC=N1
- NAD(+) (MNXM8; chebi:57540), C21H26N7O14P2, charge -1, SMILES NC(=O)C1=CC=C[N+]([C@@H]2O[C@H](COP(=O)([O-])OP(=O)([O-])OC[C@H]3O[C@@H](N4C=NC5=C4N=CN=C5N)[C@H](O)[C@@H]3O)[C@@H](O)[C@H]2O)=C1
- H2O (WATER; mnx:WATER), H2O, charge 0, SMILES [H]O[H]
EC numbers: 1.1.1.23 (histidinol dehydrogenase); 1.1.1.24 (quinate/shikimate dehydrogenase (NAD(+)))

The same reaction in each source database:
- ModelSEED rxn05934 (L-Histidinal:NAD+ oxidoreductase; R_R01163_c): H2O + 2 NAD + L-Histidinal = 2 NADH + H+ + L-Histidine
